A drug

Properties:
- Formula: C31H24F3N5O3. C7H8O3S
- Exact mass: 743.2025
- Mol weight: 743.75

Efficacy:
- Antineoplastic

Diseases:
- Follicular lymphoma

Targets:
- PIK3CD
- CSNK1E

Pathways of the targets:
- Inositol phosphate metabolism (hsa00562)
- Chemokine signaling pathway (hsa04062)
- FoxO signaling pathway (hsa04068)
- Phosphatidylinositol signaling system (hsa04070)
- PI3K-Akt signaling pathway (hsa04151)
- Wnt signaling pathway (hsa04310)
- Hedgehog signaling pathway (hsa04340)
- B cell receptor signaling pathway (hsa04662)
- Pathways in cancer (hsa05200)

Class:
- Antineoplastic
- DG03139  PI3K inhibitor

The drug described above: Umbralisib tosylate (USAN)
KEGG drug D11323
Also called: Ukoniq (TN)

Classification:
- Anatomical Therapeutic Chemical (ATC) classification > L ANTINEOPLASTIC AND IMMUNOMODULATING AGENTS > L01 ANTINEOPLASTIC AGENTS > L01E PROTEIN KINASE INHIBITORS > L01EX Other protein kinase inhibitors > L01EX25 Umbralisib
- USP drug classification > Antineoplastics > Molecular Target Inhibitors > Phosphatidylinositol-3-Kinase (PI3K) Inhibitors > Umbralisib
- Drug groups > Antineoplastic > DG03139  PI3K inhibitor > DG02988  Umbralisib
- Target-based classification of drugs > Protein kinases > Serine/threonine kinases > CK1 group > CSNK1E
- Target-based classification of drugs > Enzymes > Transferases (EC2) > Phosphotransferase > PIK3CD
- New drug approvals in the USA [br08319.html] > New molecular entities and new therapeutic biological products
- New drug approvals in the USA, Europe and Japan [br08328.html] > Approval dates by FDA, EMA and PMDA

Comment:
- Treatment of cancer and B-cell related disorders
- ATC code: L01EX25
- Chemical structure group: DG02988

Cross-references:
- CAS: 1532533-72-4
- PubChem: 384585301
